A drug

[Properties]
- Formula: C759H1186N208O232S10
- Exact mass: 17246.4608
- Mol weight: 17257.47
- Type: Peptide
- Sequence: MRPSGRKSSK MQAFRIWDVN QKTFYLRNNQ LVAGYLQGPN VNLEEKIDVV PIEPHALFLG IHGGKMCLSC VKSGDETRLQ LEAVNITDLS ENRKQDKRFA FIRSDSGPTT SFESAACPGW FLCTAMEADQ PVSLTNMPDE GVMVTKFYFQ EDE

[Efficacy]
- Anti-inflammatory, Immunosuppressant

[Diseases]
- Active rheumatoid arthritis
- Cryopyrin-associated periodic syndromes
- Deficiency of interleukin-1 receptor antagonist

[Targets]
- IL1R (CD121)

[Pathways of the targets]
- Cytokine-cytokine receptor interaction (hsa04060)
- Inflammatory mediator regulation of TRP channels (hsa04750)

[Class]
- Immunological agent
- DG02019  Interleukin inhibitor

This drug is Anakinra (USAN/INN).
KEGG drug D02934
Also called: Anakinra (genetical recombination) (JAN); Kineret (TN)

[Classification]
- Anatomical Therapeutic Chemical (ATC) classification > L ANTINEOPLASTIC AND IMMUNOMODULATING AGENTS > L04 IMMUNOSUPPRESSANTS > L04A IMMUNOSUPPRESSANTS > L04AC Interleukin inhibitors > L04AC03 Anakinra
- USP drug classification > Immunological Agents > Immunological Agents, Other > Interleukin Blockers > Anakinra
- Drug groups > Immunological agent > DG02019  Interleukin inhibitor
- Drug classes > Immunological agent > DG02019  Interleukin inhibitor
- Target-based classification of drugs > Signaling molecules and receptors > Cytokine receptors > Interleukin receptors > IL1R (CD121)
- New drug approvals in Europe [br08329.html] > European public assessment reports (EPAR) authorised medicine

[Comment]
- recombinant form of human IL-1 receptor antagonist (rhuIL-1Ra)
- Treatment of inflammatory bowel disease
- ATC code: L04AC03
- Product: D02934<US>

[Cross-references]
- CAS: 143090-92-0
- PubChem: 17397091
- NIKKAJI: J2.104.924G
